Organism: Alcanivorax borkumensis (strain ATCC 700651 / DSM 11573 / NCIMB 13689 / SK2)

Sub-pathway: succinate from succinyl-CoA (ligase route)
Step 1 of 1: Succinate--CoA ligase [ADP-forming] subunit beta, gene sucC (ABO_1493), UniProt Q0VPF7, EC 6.2.1.5
  succinyl-CoA + ADP + phosphate => succinate + ATP + CoA [RHEA:17661]
  succinyl-CoA + GDP + phosphate => GTP + succinate + CoA [RHEA:22120]
  Cofactors: Mg(2+)
  Evidence for the pathway: by sequence model

Pathway: tricarboxylic acid cycle (carbohydrate metabolism) in Alcanivorax borkumensis (strain ATCC 700651 / DSM 11573 / NCIMB 13689 / SK2).
